Caspase9 activation signaling ( TNFR1 signaling pathway )

Organism: Homo sapiens
Source: INOH (Pathway Commons 12) P60; GO: obsolete activation of cysteine-type endopeptidase activity involved in apoptotic process (GO:0006919)

PMID: 16200196

Steps in order:

1. Binding
Equation: Cytochrome C + 7 Apaf-1 → Cytochrome C:Apaf-1
Takes place in: cytosol
Where:
  Cytochrome C: any of CYCS
  Apaf-1: any of APAF1
  Cytochrome C:Apaf-1 = complex of 7 Apaf-1, 7 Cytochrome C
PMID: 16200196
Followed by: step 2

2. Binding
Equation: Cytochrome C:Apaf-1 + Procaspase9 (CASP9) → Apoptosome
Takes place in: cytosol
Where:
  Apoptosome = complex of Cytochrome C:Apaf-1, Procaspase9 (CASP9)
PMID: 16200196
Followed by: step 3

3. Cleavage
Equation: Procaspase9 (CASP9) → caspase9 caspase domain + Caspase9 prodomain (CASP9)
Takes place in: cytosol
Where:
  caspase9 caspase domain = complex of p10 (CASP9), p20 (CASP9)
PMID: 16200196
Followed by: step 4

4. Binding
Equation: caspase9 caspase domain + caspase9 caspase domain → Caspase9
Takes place in: cytosol
Where:
  Caspase9 = complex of caspase9 caspase domain, caspase9 caspase domain
PMID: 16200196

Genes (3): APAF1, CASP9, CYCS